Left side:
- sn-glycerol 3-phosphocholine [choline alfoscerate]: CHEBI:16870; formula C8H20NO6P, charge 0; SMILES C[N+](C)(C)CCOP(=O)([O-])OC[C@H](O)CO
- an acyl-CoA [acyl-CoA(4−)]: CHEBI:58342; formula C22H31N7O17P3SR, charge -4; SMILES [1*]C(=O)SCCNC(=O)CCNC(=O)[C@H](O)C(C)(C)COP(=O)([O-])OP(=O)([O-])OC[C@H]1O[C@@H](n2cnc3c(N)ncnc32)[C@H](O)[C@@H]1OP(=O)([O-])[O-]
Right side:
- a monoacyl-sn-glycero-3-phosphocholine [acyl-sn-glycero-3-phosphocholine]: CHEBI:84465; formula C9H19NO7PR, charge 0; SMILES *OC[C@H](COP(=O)([O-])OCC[N+](C)(C)C)O*
- CoA [coenzyme A(4−)]: CHEBI:57287; formula C21H32N7O16P3S, charge -4; SMILES CC(C)(COP(=O)([O-])OP(=O)([O-])OC[C@H]1O[C@@H](n2cnc3c(N)ncnc32)[C@H](O)[C@@H]1OP(=O)([O-])[O-])[C@@H](O)C(=O)NCCC(=O)NCCS
Reaction SMILES (left to right): C[N+](C)(C)CCOP(=O)([O-])OC[C@H](O)CO.[1*]C(=O)SCCNC(=O)CCNC(=O)[C@H](O)C(C)(C)COP(=O)([O-])OP(=O)([O-])OC[C@H]1O[C@@H](N2C=NC3=C2N=CN=C3N)[C@H](O)[C@@H]1OP(=O)([O-])[O-]>>*OC[C@H](COP(=O)([O-])OCC[N+](C)(C)C)O*.CC(C)(COP(=O)([O-])OP(=O)([O-])OC[C@H]1O[C@@H](N2C=NC3=C2N=CN=C3N)[C@H](O)[C@@H]1OP(=O)([O-])[O-])[C@@H](O)C(=O)NCCC(=O)NCCS
Status: approved, chemically balanced.

Enzymes curated in Swiss-Prot (1 proteins, 1 organisms):
- Ricinus communis (Castor bean): GPC1, Glycerophosphocholine acyltransferase 1 (B9RK42; physiological direction left-to-right; experimental; PMID:27758859)

Literature: PMID:27758859

These participants make up RHEA:58460: sn-glycerol 3-phosphocholine + an acyl-CoA = a monoacyl-sn-glycero-3-phosphocholine + CoA
General form of 8 reaction(s):
- sn-glycerol 3-phosphocholine + hexadecanoyl-CoA = hexadecanoyl-sn-glycero-3-phosphocholine + CoA (RHEA:56148)
- sn-glycerol 3-phosphocholine + (9Z,12Z)-octadecadienoyl-CoA = (9Z,12Z-octadecadienoyl)-sn-glycero-3-phosphocholine + CoA (RHEA:56152)
- (12R)-hydroxy-(9Z)-octadecenoyl-CoA + sn-glycerol 3-phosphocholine = (12R-hydroxy-9Z-octadecenoyl)-sn-glycero-3-phosphocholine + CoA (RHEA:56156)
- (9Z,12Z,15Z)-octadecatrienoyl-CoA + sn-glycerol 3-phosphocholine = (9Z,12Z,15Z-octadecatrienoyl)-sn-glycero-3-phosphocholine + CoA (RHEA:56164)
- sn-glycerol 3-phosphocholine + (9Z)-octadecenoyl-CoA = (9Z-octadecenoyl)-sn-glycero-3-phosphocholine + CoA (RHEA:56168)
- (9Z)-hexadecenoyl-CoA + sn-glycerol 3-phosphocholine = (9Z-hexadecenoyl)-sn-glycero-3-phosphocholine + CoA (RHEA:56228)
- sn-glycerol 3-phosphocholine + an acyl-CoA = a 1-acyl-sn-glycero-3-phosphocholine + CoA (RHEA:58476)
- sn-glycerol 3-phosphocholine + an acyl-CoA = a 2-acyl-sn-glycero-3-phosphocholine + CoA (RHEA:78103)
